rno-miR-124-3p
Rattus norvegicus, miRTarBase

Content: experimentally tested microRNA to target interactions; genes are those of the organism named

Repressed targets with strong evidence (6):
- Rac1 (Rac family small GTPase 1): Luciferase reporter assay, qRT-PCR; PMID 26453334
- Parp1 (poly (ADP-ribose) polymerase 1): Luciferase reporter assay, Western blotting; PMID 34131409
- Stat3 (signal transducer and activator of transcription 3): Luciferase reporter assay, qRT-PCR, Western blot (site CAUCCUGCCCUGUGGGUGCCUUA); Luciferase reporter assay, qRT-PCR, Western blot, microarray; PMID 22696253, 33193841, 31916069
- Cav1 (caveolin 1): Luciferase reporter assay, Western blotting, Immunofluorescence, qRT-PCR, Flow cytometry; PMID 33569463
- Pim1 (Pim-1 proto-oncogene, serine/threonine kinase): Luciferase reporter assay; PMID 27088547
- Bdnf (brain-derived neurotrophic factor): Western blot;qRT-PCR; PMID 19703567
